Colchicine
Macaca mulatta, Comparative Toxicogenomics Database, MeSH D003078

Effects on cell and tissue processes:
- Colchicine results in decreased cellular metabolic process, in Hepatocytes, Cells, Cultured (PMID 34509578)
